lenperone
Homo sapiens, Comparative Toxicogenomics Database, MeSH C100204

Lenperone results in decreased activity of protein:
- KCNH2 (PMID 28551711)
